L-fucose metabolism in Histophilus somni (strain 2336) (Haemophilus somnus)

Class: Carbohydrate metabolism

Member: L-fucose mutarotase, gene fucU (HSM_0581), UniProt B0US22, EC 5.1.3.29
  alpha-L-fucose = beta-L-fucose [RHEA:25580]
  Location: Cytoplasm
  Evidence for the pathway: by sequence model
